Marine Compounds, Mitochondria, and Malignancy: A Therapeutic Nexus
Marine Compounds, Mitochondria, and Malignancy: A Therapeutic Nexus. Sajad Fakhri, et al. Mar Drugs. 2022 Oct;20(10):625. PMC9604966, F4

Chemical structures of candidate marine compounds combating cancer through mitochondrial pathway.
